ING5-MYST2 (ING5-MYST2 HAT)
Signalling relations curated in SPIKE. Organism: Homo sapiens.

- Complex with members: ING5, KAT7, JADE1
- Interacts with: MCM2-7 [PMID 16387653]